Proteomic Analysis of Salivary Extracellular Vesicles from COVID-19 Patients Reveals a Specific Anti-COVID-19 Response Protein Signature
Proteomic Analysis of Salivary Extracellular Vesicles from COVID-19 Patients Reveals a Specific Anti-COVID-19 Response Protein Signature. Laura Weber, et al. Int J Mol Sci. 2024 Apr;25(7):3704. PMC11011897, F3

Construction of PPI networks and identification of candidate hub proteins. (A,C). PPI network analysis in both the COVID-19(+) and HCC groups. In COVID-19(+), the PPI network consisted of 102 nodes and 281 edges, while in HCCs the PPI network consisted of 195 nodes and 610 edges, all of them were visualized in Cytoscape. A comprehensive view of the PPI network is illustrated in for both the COVID-19(+) and the HCC groups, respectively. (B,D) Top ten ranked proteins in network analysis with the MCC method in cytoHubba in COVID-19(+) and HCC, respectively. The top ten nodes are shown with a color scheme from red (highly important) to yellow (very important). (E) STRING PPI of hub proteins in the COVID-19(+) group: each color represents an enriched term. (F) KEGG pathway terms—the interactome network generated (p < 0.005, FDR Q < 0.05) of hub proteins from the COVID-19(+) group: each node represents an enriched pathway term. The nodes are connected by a line whose thickness reflects the percentage of overlapping proteins, and the size of the node corresponds to the number of proteins. Abbreviations: PPI, protein–protein interaction; MCC, maximal clique centrality.

Text mining of the figure suggests these Homo sapiens genes: NDUFA13, CLU, TF, FGB, HP, ALB, FGG, FN1, CP, FGA, FBN1, COL6A2, LAMA2, COL4A1, LAMA5, KRT6A, COL1A1, LAMB1, COL4A2, HSPG2, 100187907
